CPD-19631 (cpd03657) in ModelSEED biochemistry

formula C45H79N2O23R, charge 0, mass 1016.0; SMILES *C(=O)N[C@@H](CO[C@@H]1O[C@H](CO)[C@@H](O[C@@H]2O[C@H](CO)[C@H](O[C@@H]3O[C@H](CO)[C@H](O)[C@H](O[C@@H]4O[C@H](CO)[C@H](O)[C@H](O)[C@H]4O)[C@H]3NC(C)=O)[C@H](O)[C@H]2O)[C@H](O)[C@H]1O)[C@H](O)/C=C/CCCCCCCCCCCCC

Synonyms: Gal-beta1->3GalNAc-beta1->4Gal-beta1->4Glc-beta1->1'Cer; Gal-beta1->3GalNAc-beta1->4LacCer; Galbeta1-3GalNAcbeta1-4Galbeta1-4Glcbeta1-1'Cer; Ganglio-N-tetraosylceramide; Ganglioside GA1; Gg4Cer; GgOse4Cer; N-[(2S,3R,4E)-1-{[beta-D-galactopyranosyl-(1->3)-2-acetamido-2-deoxy-beta-D-galactopyranosyl-(1->4)-beta-D-galactopyranosyl-(1->4)-beta-D-glucopyranosyl]oxy}-3-hydroxyoctadec-4-en-2-yl]alkanamide

KEGG C06136, G00124; MetaCyc CPD-19631; ChEBI 27938

Formed in:
- UDP-galactose + GA2 <=> UDP + H+ + CPD-19631 (rxn03461, EC 2.4.1.62)
- GA2 + UDP-D-galactopyranose <=> UDP + H+ + CPD-19631 (rxn42111, EC 2.4.1.62)
- H2O + GM1 <=> Neu5Ac + CPD-19631 (rxn52547)
- H2O + ganglioside GM1b (d18:1(4E)) <=> Neu5Ac + CPD-19631 (rxn52629)
Consumed in:
- H2O + CPD-19631 <=> Galactose + GA2 (rxn03462, EC 3.2.1.23)
- CMP-N-acetylneuraminate + CPD-19631 <=> CMP + H+ + GM1 (rxn06757, EC 2.4.99.9)
- H2O + CPD-19631 <=> beta D-Galactose + GA2 (rxn15513, EC 3.2.1.23)
- H2O + CPD-19631 <=> alpha-D-Galactose + GA2 (rxn15514, EC 3.2.1.23)
- CMP-N-acetylneuraminate + CPD-19631 <=> CMP + GM1b (rxn39555)
- CMP-N-acetylneuraminate + CPD-19631 <=> CMP + H+ + CPD-7188 (rxn43446)
- CMP-N-acetylneuraminate + CPD-19631 <=> CMP + H+ + Ganglioside-GM1b (rxn45548)
- CMP-N-acetylneuraminate + CPD-19631 <=> CMP + H+ + ganglioside GM1b (d18:1(4E)) (rxn52469)